SynGO synapse annotation of Vps33b
GO-CAM causal activity model. Organism: Rattus norvegicus.
Rationale: Table I: The protein VPS33B was identified by mass spec in purified SV fraction. Experimental description: Materials and Methods: SVs were purified from rat brain
Gene products: Vps33b

Annotated activities:
1. activity of Vps33b [PMID 17110340]
   occurs in: synaptic vesicle (part of brain) [PMID 17110340]